# o-Hydroxylaminobenzoate <=> 3-Hydroxyanthranilate
KEGG reaction R07730

Equation:
o-Hydroxylaminobenzoate <=> 3-Hydroxyanthranilate

Compounds:
3-Hydroxyanthranilate (C00632, C7H7NO3)
o-Hydroxylaminobenzoate (C16235, C7H7NO3)

Substrate-product pairs:
3-Hydroxyanthranilate / o-Hydroxylaminobenzoate (RC01754)

Pathways:
Aminobenzoate degradation (map00627)
Microbial metabolism in diverse environments (map01120)

Enzymes:
(EC 5.4.99.-)

Orthologs:
2-hydroxylaminobenzoate mutase (nbaB, K15056)

Comment:
o-hydroxylaminobenzoate mutase: NbaB
